Data on one enzyme class from the literature (BRENDA) (part 7 of 8)
Substrates and products in Plasmodium vivax: myristoyl-CoA + peptide pp60src(2-16) -> CoA + N-myristoyl-peptideHs pp60src(2-16) (sequence GSNKSKPKDASQRRR-NH2) [Goncalves 2012b]
Inhibitors (-) in Plasmodium vivax: 1-[(diethylamino)methyl]naphthalen-2-ol [Goncalves 2012b]; 2-[(4-methoxybenzyl)amino]-5,5-dimethyl-4,7-dihydro-5H-thieno[2,3-c]pyran-3-carbonitrile [Goncalves 2012b]; 3-butyl-4-(but-3-yn-1-ylsulfanyl)-6-methoxy-2-methylquinoline [Goncalves 2012b]; 3-butyl-6-methoxy-2-methyl-4-[(2-phenylethyl)sulfanyl]quinoline [Goncalves 2012b]; 3-[(2-bromo-3-butyl-6-methoxyquinolin-4-yl)sulfanyl]propanenitrile [Goncalves 2012b]; 3-[(3-butyl-6-methoxy-2-methylquinolin-4-yl)sulfanyl]propan-1-ol [Goncalves 2012b]; 3-[(3-butyl-6-methoxy-2-methylquinolin-4-yl)sulfanyl]propanenitrile [Goncalves 2012b]; 3-[(3-butyl-6-methoxyquinolin-4-yl)sulfanyl]propanenitrile [Goncalves 2012b]; 3-[(3-ethyl-6-methoxy-2-methylquinolin-4-yl)sulfanyl]propanenitrile [Goncalves 2012b]; 3-[(6-methoxy-2-methylquinolin-4-yl)sulfanyl]propanenitrile [Goncalves 2012b]; 4-[(3-butyl-6-methoxy-2-methylquinolin-4-yl)sulfanyl]butanenitrile [Goncalves 2012b]; 6-ethyl-3-(trifluoromethyl)-2,3-dihydro-1,4-benzoxathiine 4,4-dioxide [Goncalves 2012b]; ethyl 4-(but-3-yn-1-ylsulfanyl)-6-(1-hydroxyethyl)quinoline-3-carboxylate [Goncalves 2012b]; ethyl 4-(but-3-yn-1-ylsulfanyl)-6-chloroquinoline-3-carboxylate [Goncalves 2012b]; ethyl 4-(but-3-yn-1-ylsulfanyl)-6-fluoroquinoline-3-carboxylate [Goncalves 2012b]; ethyl 4-(but-3-yn-1-ylsulfanyl)-6-methylquinoline-3-carboxylate [Goncalves 2012b]; ethyl 4-[(2-cyanoethyl)amino]quinoline-3-carboxylate [Goncalves 2012b]; ethyl 4-[(2-cyanoethyl)sulfanyl]-2-ethylquinoline-3-carboxylate [Goncalves 2012b]; ethyl 4-[(2-cyanoethyl)sulfanyl]-2-methylquinoline-3-carboxylate [Goncalves 2012b]; ethyl 4-[(2-cyanoethyl)sulfanyl]-2-propylquinoline-3-carboxylate [Goncalves 2012b]; ethyl 4-[(2-cyanoethyl)sulfanyl]-6-methoxyquinoline-3-carboxylate [Goncalves 2012b]; ethyl 4-[(2-cyanoethyl)sulfanyl]quinoline-3-carboxylate [Goncalves 2012b]; ethyl 6-acetyl-4-(but-3-yn-1-ylsulfanyl)quinoline-3-carboxylate [Goncalves 2012b]; NMT inhibitors: screening, synthesis, and structural characterization of their binding mode, overview [Goncalves 2012b]; [(3-butyl-6-methoxy-2-methylquinolin-4-yl)sulfanyl]acetonitrile [Goncalves 2012b]; N-(10-aminodecanoyl)-L-seryl-N-(2-cyclohexylethyl)-L-lysinamide (peptidomimetic inhibitor) [Olaleye 2014]; ethyl 4-(ethylsulfanyl)-6-([6-[(piperidin-4-yl)amino]pyridin-3-yl]methoxy)quinoline-3-carboxylate [Goncalves 2017]; ethyl 4-(ethylsulfanyl)-6-[(6-[[(3R)-pyrrolidin-3-yl]amino]pyridin-3-yl)methoxy]quinoline-3-carboxylate [Goncalves 2017]; ethyl 4-(ethylsulfanyl)-6-[[6-(piperazin-1-yl)pyridin-3-yl]methoxy]quinoline-3-carboxylate [Goncalves 2017]
Inhibitors (-) in Plasmodium vivax: ethyl 4-[(2-cyanoethyl)sulfanyl]-6-[[6-(piperazin-1-yl)pyridin-3-yl]methoxy]quinoline-3-carboxylate [Goncalves 2017]; ethyl 6-(benzyloxy)-4-(ethylsulfanyl)quinoline-3-carboxylate [Goncalves 2017]; ethyl 6-([6-[(2-aminoethyl)amino]pyridin-3-yl]methoxy)-4-(ethylsulfanyl)quinoline-3-carboxylate [Goncalves 2017]; ethyl 6-([6-[(3-aminopropyl)amino]pyridin-3-yl]methoxy)-4-(ethylsulfanyl)quinoline-3-carboxylate [Goncalves 2017]
Ki in Plasmodium vivax: 0.00246 mM for 3-[(3-butyl-6-methoxyquinolin-4-yl)sulfanyl]propanenitrile (pH and temperature not specified in the publication) [Goncalves 2012b]; 0.0029 mM for 3-[(3-butyl-6-methoxy-2-methylquinolin-4-yl)sulfanyl]propanenitrile (pH and temperature not specified in the publication) [Goncalves 2012b]; 0.00323 mM for 3-[(3-ethyl-6-methoxy-2-methylquinolin-4-yl)sulfanyl]propanenitrile (pH and temperature not specified in the publication) [Goncalves 2012b]; 0.00697 mM for ethyl 4-(but-3-yn-1-ylsulfanyl)-6-methylquinoline-3-carboxylate (pH and temperature not specified in the publication) [Goncalves 2012b]; 0.00777 mM for ethyl 4-(but-3-yn-1-ylsulfanyl)-6-fluoroquinoline-3-carboxylate (pH and temperature not specified in the publication) [Goncalves 2012b]; 0.0109 mM for ethyl 4-(but-3-yn-1-ylsulfanyl)-6-chloroquinoline-3-carboxylate (pH and temperature not specified in the publication) [Goncalves 2012b]; 0.0114 mM for 6-ethyl-3-(trifluoromethyl)-2,3-dihydro-1,4-benzoxathiine 4,4-dioxide (pH and temperature not specified in the publication) [Goncalves 2012b]; 0.0116 mM for 3-butyl-4-(but-3-yn-1-ylsulfanyl)-6-methoxy-2-methylquinoline (pH and temperature not specified in the publication) [Goncalves 2012b]; 0.0174 mM for 3-[(3-butyl-6-methoxy-2-methylquinolin-4-yl)sulfanyl]propan-1-ol (pH and temperature not specified in the publication) [Goncalves 2012b]; 0.0216 mM for 3-[(2-bromo-3-butyl-6-methoxyquinolin-4-yl)sulfanyl]propanenitrile (pH and temperature not specified in the publication) [Goncalves 2012b]; 0.02437 mM for ethyl 4-[(2-cyanoethyl)sulfanyl]-2-methylquinoline-3-carboxylate (above, pH and temperature not specified in the publication) [Goncalves 2012b]; 0.02442 mM for ethyl 4-[(2-cyanoethyl)sulfanyl]quinoline-3-carboxylate (pH and temperature not specified in the publication) [Goncalves 2012b]; 0.0263 mM for 1-[(diethylamino)methyl]naphthalen-2-ol (pH and temperature not specified in the publication) [Goncalves 2012b]; 0.0264 mM for 2-[(4-methoxybenzyl)amino]-5,5-dimethyl-4,7-dihydro-5H-thieno[2,3-c]pyran-3-carbonitrile (pH and temperature not specified in the publication) [Goncalves 2012b]; 0.0352 mM for 4-[(3-butyl-6-methoxy-2-methylquinolin-4-yl)sulfanyl]butanenitrile (pH and temperature not specified in the publication) [Goncalves 2012b]; 0.0424 mM for ethyl 4-[(2-cyanoethyl)sulfanyl]-6-methoxyquinoline-3-carboxylate (pH and temperature not specified in the publication) [Goncalves 2012b]; 0.0606 mM for ethyl 4-[(2-cyanoethyl)sulfanyl]-2-ethylquinoline-3-carboxylate (pH and temperature not specified in the publication) [Goncalves 2012b]
Ki in Plasmodium vivax: 0.1 mM for 3-[(6-methoxy-2-methylquinolin-4-yl)sulfanyl]propanenitrile (above, pH and temperature not specified in the publication) [Goncalves 2012b]; 0.1 mM for ethyl 4-[(2-cyanoethyl)sulfanyl]-2-propylquinoline-3-carboxylate (above, pH and temperature not specified in the publication) [Goncalves 2012b]; 0.1 mM for [(3-butyl-6-methoxy-2-methylquinolin-4-yl)sulfanyl]acetonitrile (above, pH and temperature not specified in the publication) [Goncalves 2012b]; 0.1 mM for 3-butyl-6-methoxy-2-methyl-4-[(2-phenylethyl)sulfanyl]quinoline (above, pH and temperature not specified in the publication) [Goncalves 2012b]; 0.1 mM for ethyl 4-[(2-cyanoethyl)amino]quinoline-3-carboxylate (above, pH and temperature not specified in the publication) [Goncalves 2012b]; 0.1 mM for ethyl 6-acetyl-4-(but-3-yn-1-ylsulfanyl)quinoline-3-carboxylate (above, pH and temperature not specified in the publication) [Goncalves 2012b]; 0.1 mM for ethyl 4-(but-3-yn-1-ylsulfanyl)-6-(1-hydroxyethyl)quinoline-3-carboxylate (above, pH and temperature not specified in the publication) [Goncalves 2012b]; 0.00002 mM for ethyl 6-([6-[(3-aminopropyl)amino]pyridin-3-yl]methoxy)-4-(ethylsulfanyl)quinoline-3-carboxylate (pH not specified in the publication, temperature not specified in the publication) [Goncalves 2017]; 0.00004 mM for ethyl 4-(ethylsulfanyl)-6-[[6-(piperazin-1-yl)pyridin-3-yl]methoxy]quinoline-3-carboxylate (pH not specified in the publication, temperature not specified in the publication) [Goncalves 2017]; 0.00009 mM for ethyl 4-(ethylsulfanyl)-6-([6-[(piperidin-4-yl)amino]pyridin-3-yl]methoxy)quinoline-3-carboxylate (pH not specified in the publication, temperature not specified in the publication) [Goncalves 2017]; 0.0001 mM for ethyl 4-[(2-cyanoethyl)sulfanyl]-6-[[6-(piperazin-1-yl)pyridin-3-yl]methoxy]quinoline-3-carboxylate (pH not specified in the publication, temperature not specified in the publication) [Goncalves 2017]; 0.00014 mM for ethyl 4-(ethylsulfanyl)-6-[(6-[[(3R)-pyrrolidin-3-yl]amino]pyridin-3-yl)methoxy]quinoline-3-carboxylate (pH not specified in the publication, temperature not specified in the publication) [Goncalves 2017]; 0.00028 mM for ethyl 6-([6-[(2-aminoethyl)amino]pyridin-3-yl]methoxy)-4-(ethylsulfanyl)quinoline-3-carboxylate (pH not specified in the publication, temperature not specified in the publication) [Goncalves 2017]; 0.00044 mM for ethyl 6-(benzyloxy)-4-(ethylsulfanyl)quinoline-3-carboxylate (pH not specified in the publication, temperature not specified in the publication) [Goncalves 2017]
IC50 in Plasmodium vivax: 0.00068 mM for N-(10-aminodecanoyl)-L-seryl-N-(2-cyclohexylethyl)-L-lysinamide (pH not specified in the publication, temperature not specified in the publication) [Olaleye 2014]
KM in Plasmodium vivax: 0.00571 mM for peptide pp60src(2-16) (pH and temperature not specified in the publication) [Goncalves 2012b]
Crystal structure in Plasmodium vivax: in complex with both myristoyl-CoA and inhibitor N-(10-aminodecanoyl)-L-seryl-N-(2-cyclohexylethyl)-L-lysinamide. The inhibitor sits in the peptide-binding pocket, and mimics the key recognition elements involved in binding the parent peptide [Olaleye 2014]
Natural substrates and products in Leishmania donovani: tetradecanoyl-CoA + glycylpeptide -> CoA + N-tetradecanoylglycylpeptide (NMT catalyses the attachment of the 14C saturated fatty acid, myristate, to the N-terminal glycine residue of a subset of eukaryotic proteins that function in multiple cellular processes, including vesicular protein trafficking and signal transduction) [Brannigan 2009]
Substrates and products in Leishmania donovani: the fatty acyl-CoA is largely buried in the N-terminal lobe, its binding leading to the loosening of a flap, which in unliganded NMT structures, occludes the protein substrate binding site in the carboxy-terminal lobe, substrate binding structure, overview [Brannigan 2009]; myristoyl-CoA + ARF peptide -> CoA + N-myristoyl-ARF peptide (C-terminally biotinylated ARF peptide, i.e. GLYVSRLFNRLFQKK(Biotin)-NH2, substrate binding structures, overview) [Brannigan 2009]; tetradecanoyl-CoA + GAAPSKIV-NH2 -> CoA + N-tetradecanoyl-GAAPSKIV-NH2 (NMT catalyses the attachment of the 14C saturated fatty acid, myristate, to the N-terminal glycine residue of a protein. The fatty acyl-CoA is largely buried in the N-terminal lobe, its binding leading to the loosening of a flap, which in unliganded NMT structures, occludes the protein substrate binding site in the C-terminal lobe, substrate binding structure, overview) [Brannigan 2009]; tetradecanoyl-CoA + GLTISKLFRR -> CoA + N-tetradecanoyl-GLTISKLFRR (NMT catalyses the attachment of the 14C saturated fatty acid, myristate, to the N-terminal glycine residue of a protein. The fatty acyl-CoA is largely buried in the N-terminal lobe, its binding leading to the loosening of a flap, which in unliganded NMT structures, occludes the protein substrate binding site in the C-terminal lobe, substrate binding structure, overview) [Brannigan 2009]; tetradecanoyl-CoA + GLYVSRLFNRLFQKK(biotin) -> CoA + N-tetradecanoyl-GLYVSRLFNRLFQKK(biotin) (NMT catalyses the attachment of the 14C saturated fatty acid, myristate, to the N-terminal glycine residue of a protein. The fatty acyl-CoA is largely buried in the N-terminal lobe, its binding leading to the loosening of a flap, which in unliganded NMT structures, occludes the protein substrate binding site in the C-terminal lobe, substrate binding structure, overview) [Brannigan 2009]; N-myristoylation of the synthetic peptide CAP5.5, derived from the N-terminus of the Trypanosoma brucei CAP5.5 protein, with myristoyl-CoA [Bell 2012]
Metals and ions in Leishmania donovani: Mg2+ [Brannigan 2009]
Inhibitors (-) in Leishmania donovani: ligand binding structure-function analysis for drug design, overview [Brannigan 2009]; S-(2-oxo)pentadecyl-CoA (i.e. NHM, a non-hydrolysable myristoyl-CoA analogue, binding structure analysis, overview; i.e. NHM, a non-hydrolysable myristoyl-CoA analogue, binding structure, overview) [Brannigan 2009]; (2S)-N-(2-cyclohexylethyl)-2-[[N-([3-[4-(2-methyl-1H-imidazol-1-yl)butyl]phenyl]acetyl)-L-seryl]amino]heptanamide [Bell 2012]; (3R)-3-amino-4-(4-chlorophenyl)-1-[(3R,4S)-3-(hydroxymethyl)-4-(4-methoxyphenyl)pyrrolidin-1-yl]butan-1-one [Bell 2012]; (3R)-3-amino-4-(4-chlorophenyl)-1-[(3S,4R)-3-(4-chlorophenyl)-4-(hydroxymethyl)pyrrolidin-1-yl]butan-1-one [Bell 2012]; 1-(5-chloro-2-[[2-(dimethylamino)ethyl]amino]pyrimidin-4-yl)-N-(2,4-difluorobenzyl)azetidine-3-carboxamide [Bell 2012]; 1-(5-chloro-2-[[2-(dimethylamino)ethyl]amino]pyrimidin-4-yl)-N-[(5-methylpyrazin-2-yl)methyl]azetidine-3-carboxamide [Bell 2012]; 2,6-dichloro-4-[2-(piperazin-1-yl)pyridin-4-yl]-N-(1,3,5-trimethyl-1H-pyrazol-4-yl)benzenesulfonamide [Bell 2012]; 2-(4-fluorophenyl)-N-[3-(piperidin-4-yl)-1H-indol-5-yl]acetamide [Bell 2012]; 2-([[trans-4-(aminomethyl)cyclohexyl]carbonyl]amino)-N,N-dimethyl-1,3-benzothiazole-6-carboxamide [Bell 2012]; 3-(methyl[6-methyl-2-[methyl(1-methylpiperidin-4-yl)amino]thieno[3,2-d]pyrimidin-4-yl]amino)propanenitrile [Bell 2012]; 5-chloro-2-[[4-(3,5-difluorophenyl)piperidin-1-yl]methyl]-1-methyl-1H-benzimidazole [Bell 2012]; development of specific anti-protozoan inhibitors against NMT, specificity over the human isozymes, component screening, structure-activity relationships, overview [Bell 2012]; N,N-dimethyl-1-[5-(2-methylphenyl)-1H-indazol-3-yl]methanamine [Bell 2012]; N-[(3R)-1-(N-methylglycyl)pyrrolidin-3-yl]-2-(trifluoromethyl)benzamide [Bell 2012]; N-[[3'-(6,7-dihydro[1,3]thiazolo[5,4-c]pyridin-5(4H)-ylmethyl)biphenyl-3-yl]methyl]-2-(pyridin-3-yl)ethanamine [Bell 2012]; [4-[3-(benzylamino)propoxy]-3-methyl-1-benzofuran-2-yl](1-methyl-1H-imidazol-2-yl)methanone [Bell 2012]; 2,6-dichloro-4-[2-(4-methylpiperazin-1-yl)pyridin-4-yl]-N-(1,3,5-trimethyl-1H-pyrazol-4-yl)benzenesulfonamide (IC50 value against amastigotes 0.00015 microM) [Wright 2015]; 2,6-dichloro-4-[2-(piperazin-1-yl)pyridin-4-yl]-N-(1,3,5-trimethyl-1H-pyrazol-4-yl)benzenesulfonamide (IC50 value against promastigotes 0.0227 microM, against amastigotes 0.0073 microM) [Wright 2015]; N-[2-chloro-5-[(3S,4R)-1-[4-(4-chlorophenyl)-3-hydroxybutanoyl]-4-(hydroxymethyl)pyrrolidin-3-yl]phenyl]-2-(4-fluorophenyl)acetamide (inhibitor shows good selectiviy over the human enzyme) [Hutton 2014]
Inhibitors (-) in Leishmania donovani: N-[5-[(4R)-1-[(3R)-3-amino-4-(4-chlorophenyl)butanoyl]-4-(hydroxymethyl)pyrrolidin-3-yl]-2-chlorophenyl]-2-(4-fluorophenyl)acetamide (inhibitor shows good selectiviy over the human enzyme) [Hutton 2014]; 4-(4-chloro-2-[5-[(trimethyl-1H-pyrazol-4-yl)methyl]-1,3,4-oxadiazol-2-yl]phenoxy)piperidine (high affinity inhibitor of Leishmania donovani, does not not display significant selectivity for Leishmania donovania over the human enzyme. Compound does not display any macrophage toxicity up to 0.09 mM) [Rackham 2015]; N-(10-aminodecanoyl)-L-seryl-N-(2-cyclohexylethyl)-L-lysinamide (peptidomimetic inhibitor) [Olaleye 2014]; 2-[(methanesulfonyl)amino]-N-(1,3,5-trimethyl-1H-pyrazol-4-yl)benzamide (inhibitor identified in silico, displays significant inhibition of both Leishmania donovani and Trypanosoma brucei) [Singh 2016]; 4-methyl-N-[2-[(7-methylthieno[3,2-d]pyrimidin-4-yl)sulfanyl]phenyl]benzene-1-sulfonamide (inhibitor identified in silico, displays significant inhibition of both Leishmania donovani and Trypanosoma brucei) [Singh 2016]; 5-chloro-N-[4-(4-fluorophenoxy)phenyl]-1,3-dimethyl-1H-pyrazole-4-sulfonamide (inhibitor identified in silico, displays significant inhibition of both Leishmania donovani and Trypanosoma brucei) [Singh 2016]; 5-methyl-N-[(5-methyl-3-phenyl-1,2-oxazol-4-yl)methyl]-1-phenyl-1H-pyrazole-4-sulfonamide (inhibitor identified in silico, displays significant inhibition of both Leishmania donovani and Trypanosoma brucei) [Singh 2016]; ethyl 1-[4-[(4-methoxybenzene-1-sulfonyl)amino]phenyl]-3,5-dimethyl-1H-pyrazole-4-carboxylate (inhibitor identified in silico, displays significant inhibition of both Leishmania donovani and Trypanosoma brucei) [Singh 2016]
Ki in Leishmania donovani: 0.0000025 mM for 2,6-dichloro-4-[2-(piperazin-1-yl)pyridin-4-yl]-N-(1,3,5-trimethyl-1H-pyrazol-4-yl)benzenesulfonamide (pH not specified in the publication, temperature not specified in the publication) [Wright 2015]; 0.0000063 mM for 2,6-dichloro-4-[2-(4-methylpiperazin-1-yl)pyridin-4-yl]-N-(1,3,5-trimethyl-1H-pyrazol-4-yl)benzenesulfonamide (pH not specified in the publication, temperature not specified in the publication) [Wright 2015]; 0.00001 mM for 4-(4-chloro-2-[5-[(trimethyl-1H-pyrazol-4-yl)methyl]-1,3,4-oxadiazol-2-yl]phenoxy)piperidine (pH not specified in the publication, temperature not specified in the publication) [Rackham 2015]
IC50 in Leishmania donovani: 0.0000687 mM for S-(2-oxo)pentadecyl-CoA [Brannigan 2009]; 0.0687 mM for S-(2-oxo)pentadecyl-CoA (pH 7.4, 37°C, recombinant enzyme) [Brannigan 2009]; IC50 values of different inhibitors, overview [Bell 2012]; 0.0000016 mM for N-[5-[(4R)-1-[(3R)-3-amino-4-(4-chlorophenyl)butanoyl]-4-(hydroxymethyl)pyrrolidin-3-yl]-2-chlorophenyl]-2-(4-fluorophenyl)acetamide (pH not specified in the publication, temperature not specified in the publication) [Hutton 2014]; 0.000059 mM for N-[2-chloro-5-[(3S,4R)-1-[4-(4-chlorophenyl)-3-hydroxybutanoyl]-4-(hydroxymethyl)pyrrolidin-3-yl]phenyl]-2-(4-fluorophenyl)acetamide (pH not specified in the publication, temperature not specified in the publication) [Hutton 2014]; 0.000024 mM for N-(10-aminodecanoyl)-L-seryl-N-(2-cyclohexylethyl)-L-lysinamide (pH not specified in the publication, temperature not specified in the publication) [Olaleye 2014]
KM in Leishmania donovani: 0.00023 mM for myristoyl-CoA (pH 7.4, 37°C, recombinant enzyme) [Brannigan 2009]; 0.0175 mM for ARF peptide (pH 7.4, 37°C, recombinant enzyme) [Brannigan 2009]
Function in Leishmania donovani: physiological function (NMT function is essential for viability in host cells and in insect stages of the pathogenic protozoan parasite) [Brannigan 2009]; physiological function (NMT catalyses the attachment of the 14-carbon saturated fatty acid, myristate, to the amino-terminal glycine residue of a subset of eukaryotic proteins that function in multiple cellular processes, including vesicular protein trafficking and signal transduction. In these pathways, N-myristoylation facilitates association of substrate proteins with membranes or the hydrophobic domains of other partner peptides. NMT function is essential for viability in all cell types tested to date) [Brannigan 2009]
Source tissue in Leishmania donovani: promastigote [Brannigan 2009]
pH optimum in Leishmania donovani: 7.4 (assay at) [Brannigan 2009, Bell 2012]
Temperature optimum in Leishmania donovani: 37 °C (assay at) [Brannigan 2009]
Crystal structure in Leishmania donovani: purified recombinant enzyme in complex with the non-hydrolysable substrate analogue S-(2-oxo)pentadecyl-CoA, X-ray diffraction structure determination and analysis at 1.4 A resolution, molecular replacement method [Brannigan 2009]; purified recombinant His-tagged NMT in complex with the non-hydrolysable substrate analogue S-(2-oxo)pentadecyl-CoA, hanging drop vapour diffusion method, mixing of 0.00125 ml of protein solution containing 8 mg/ml protein in 50 mM Tris, pH 8.0, 50 mM NaCl , with 0.00125 l of reservoir solution containing 0.6 M lithium chloride, 20% w/v PEG 6000, 4% v/v 1,4-butanediol in 0.5 M sodium citrate, pH 4.0, equilibration against 0.8 ml of reservoir solution, 20°C, X-ray diffraction structure determination and analysis at 1.4 A resolution, molecular replacement [Brannigan 2009]; in complex with inhibitor 4-(4-chloro-2-[5-[(trimethyl-1H-pyrazol-4-yl)methyl]-1,3,4-oxadiazol-2-yl]phenoxy)piperidine. The basic piperidine moiety forms a polar interaction with the carboxylate of the C-terminal residue, Leu421 and a water-mediated interaction with Tyr92, mimicking the N-terminus of substrate peptides. In addition, the trimethyl pyrazole substituent forms pi-pi and polar interactions with Phe90 and Ser330, respectively [Rackham 2015]
Cloning in Leishmania donovani: DNA and amino acid sequence determination and analysis, overexpression of the His-tagged NMT in Escherichia coli strain BL21(DE3) pRareS [Brannigan 2009]; overexpression in Escherichia coli strain BL21(DE3) [Brannigan 2009]; sequence comparisons [Bell 2012]
Purification in Leishmania donovani: recombinant enzyme from Escherichia coli strain BL21(DE3) [Brannigan 2009]; recombinant His-tagged enzyme from Escherichia coli strain BL21(DE3) pRareS by metal affinity chromatography and gel filtration, removal of the His-tag by cleavage with HRV 3C protease [Brannigan 2009]
Application in Leishmania donovani: drug development (the enzyme is a potential target for development of therapeutic agents against visceral leishmaniasis) [Brannigan 2009]; drug development (the enzyme is a potential target for drug development) [Brannigan 2009]
Reaction and mechanism in Leishmania major: tetradecanoyl-CoA + an N-terminal-glycyl-[protein] = CoA + an N-terminal-N-tetradecanoylglycyl-[protein] (myristoylation by NMT proceeds via an ordered bi-bi reaction mechanism in which binding of myristoyl-CoA generates a second binding pocket for the docking of the substrate protein. The myristate group from myristoyl-CoA is then transferred to the N-terminal glycine of the bound protein in a nucleophilic addition-elimination reaction. This is followed by stepwise release, first of the free CoA and then the N-myristoylated protein) [Bowyer 2008]
Natural substrates and products in Leishmania major: myristoyl-CoA + glycylpeptide -> N-myristoylglycylpeptide + CoA (the enzyme is essential for viability in Leishmania, constitutively expressed in all parasite stages) [Price 2003]
Substrates and products in Leishmania major: myristoyl-CoA + GQLFTSLN -> N-myristoylglycyl-GQLFTSLN + CoA [Panethymitaki 2006]; tetradecanoyl-CoA + GLYASKLA -> CoA + N-tetradecanoyl-GLYASKLA (i.e. myristoyl-CoA) [Bowyer 2008]; active site structure, overview [Sheng 2009]; tetradecanoyl-CoA + glycylpeptide -> CoA + N-tetradecanoyl-glycylpeptide (i.e. myristoyl-CoA, the enzyme attaches the fatty acid to a glycine at the N-terminus of a number of eukaryotic cellular and viral proteins) [Sheng 2009]
Inhibitors (-) in Leishmania major: CP-014553 [Panethymitaki 2006]; CP-030890-27 [Panethymitaki 2006]; (1R,3S)-N-[2-[(cyclopentylcarbonyl)amino]-1,3-benzothiazol-6-yl]-3-[(naphthalen-2-ylmethyl)amino]cyclohexanecarboxamide [Bowyer 2008]; (4S,5aS,12aS)-2-carbamoyl-4-(dimethylamino)-3,10,12,12a-tetrahydroxy-6-methylidene-1,11-dioxo-1,4,4a,5,5a,6,11,12a-octahydrotetracen-5-yl acetate [Bowyer 2008]; 1-hydroxy-2-[(1-methylethyl)amino]ethyl 2,6-dihydroxybenzoate [Bowyer 2008]; 2-(diethylamino)ethyl 2-[(cyclohexylcarbonyl)amino]-1,3-benzothiazole-6-carboxylate [Bowyer 2008]; 2-([[4-(aminomethyl)cyclohexyl]carbonyl]amino)-N,N-dimethyl-1,3-benzothiazole-6-carboxamide [Bowyer 2008, Sheng 2009]; 2-[([(1R,3S)-3-[(1-benzofuran-6-ylmethyl)amino]cyclohexyl]carbonyl)amino]-N,N-dimethyl-1,3-benzothiazole-6-carboxamide [Bowyer 2008]; 2-[([(1R,3S)-3-[(1H-indol-6-ylmethyl)amino]cyclohexyl]acetyl)amino]-N,N-dimethyl-1,3-benzothiazole-6-carboxamide [Bowyer 2008]; 3,3'-[(3-carboxy-4-oxocyclohexa-2,5-dien-1-ylidene)methanediyl]bis(6-hydroxybenzoic acid) [Bowyer 2008, Sheng 2009]; 3-([3-methyl-2-[(2,3,4-trifluorophenoxy)methyl]-1-benzofuran-4-yl]oxy)-N-(pyridin-3-ylmethyl)propan-1-amine [Bowyer 2008]; 4-(4,5-dihydroxy-9-methyl-3-oxo-1,3,3a,4,9,9a-hexahydronaphtho[2,3-c]furan-1-yl)-2,5,6-trihydroxycyclohexa-2,4-diene-1-carboxamide [Bowyer 2008]; cis-4-[(naphthalen-2-ylmethyl)amino]-N-(6-pyridin-2-yl-1,3-benzothiazol-2-yl)cyclohexanecarboxamide [Bowyer 2008, Sheng 2009]; cis-N-(6-fluoro-1,3-benzothiazol-2-yl)-4-[(naphthalen-2-ylmethyl)amino]cyclohexanecarboxamide [Bowyer 2008, Sheng 2009]; cis-N-1,3-benzothiazol-2-yl-4-[(naphthalen-2-ylmethyl)amino]cyclohexanecarboxamide [Bowyer 2008, Sheng 2009]; ethyl 3-methyl-4-[3-[(pyridin-3-ylmethyl)amino]propoxy]-1-benzofuran-2-carboxylate [Bowyer 2008]; inhibitor design and development, overview [Bowyer 2008]; N-([4-[5-(2-methyl-1H-imidazol-1-yl)pentyl]phenyl]acetyl)-L-seryl-N-(2-cyclohexylethyl)-L-lysinamide [Bowyer 2008]; N-[(1R)-1-[3-(3-aminopropyl)-4-(2-cyclohexylethoxy)benzyl]-2-hydroxyethyl]-2-[4-[4-(2-methyl-1H-imidazol-1-yl)butyl]phenyl]acetamide [Bowyer 2008]; S-(2-oxo)pentadecyl-CoA [Bowyer 2008]; 2-([[(1R,3S)-3-[[(5-chloro-7-methylnaphthalen-2-yl)methyl]amino]cyclohexyl]acetyl]amino)-N,N-dimethyl-1,3-benzothiazole-6-carboxamide [Sheng 2009]; 2-[([(1R,3S)-3-[(1-benzofuran-5-ylmethyl)amino]cyclohexyl]acetyl)amino]-N,N-dimethyl-1,3-benzothiazole-6-carboxamide [Sheng 2009]; 2-[([(1R,3S)-3-[(1-benzofuran-6-ylmethyl)amino]cyclohexyl]acetyl)amino]-N,N-dimethyl-1,3-benzothiazole-6-carboxamide [Sheng 2009]
Inhibitors (-) in Leishmania major: 2-[([(1R,3S)-3-[(1H-indol-5-ylmethyl)amino]cyclohexyl]acetyl)amino]-N,N-dimethyl-1,3-benzothiazole-6-carboxamide [Sheng 2009]; 4-(4,5-dihydroxy-9-methyl-3-oxo-1,3,3a,4,9,9a-hexahydronaphtho[2,3-c]furan-1-yl)-2,5-dihydroxybenzamide [Sheng 2009]; binding mode, structure-activity relationship and selectivity of inhibitors, overview. The enzyme is a target for rational inhibitor design, modelling of inhibitor docking, overview [Sheng 2009]; N-[2-chloro-5-[(3S,4R)-1-[4-(4-chlorophenyl)-3-hydroxybutanoyl]-4-(hydroxymethyl)pyrrolidin-3-yl]phenyl]-2-(4-fluorophenyl)acetamide (inhibitor shows good selectiviy over the human enzyme) [Hutton 2014]; N-[5-[(4R)-1-[(3R)-3-amino-4-(4-chlorophenyl)butanoyl]-4-(hydroxymethyl)pyrrolidin-3-yl]-2-chlorophenyl]-2-(4-fluorophenyl)acetamide (inhibitor shows good selectiviy over the human enzyme) [Hutton 2014]; 3-([3-methyl-2-[(2,3,4-trifluorophenoxy)methyl]-1-benzofuran-4-yl]oxy)-N-[(pyridin-3-yl)methyl]propan-1-amine (compound displays between the nitrogen from the C6 side chain of BF and both Leu421 carboxylic oxygens as well as with the Tyr92 aromatic hydroxy group. Pi-stacking interactions are observed between the aromatic ring from C2 side chain and Phe232 and between the benzofuran ring and Phe90) [Junqueira 2019]; N-[(pyridin-3-yl)methyl]-3-([2-[(2,3,4-trifluorophenoxy)methyl]-1,3-benzothiazol-7-yl]oxy)propan-1-amine (the nitrogen from the C6 side chain forms hydrogen bonds with both carboxylate oxygens of Leu421. His219 interacts through hydrogen bonds with the oxygen from the C2 side chain as well as the nitrogen from benzothiazole ring with His219) [Junqueira 2019]
KM in Leishmania major: 0.00137 mM for myristoyl-CoA [Panethymitaki 2006]; 0.11 mM for GQLFTSLN [Panethymitaki 2006]
kcat in Leishmania major: 23.6 s-1 for myristoyl-CoA [Panethymitaki 2006]; 24 s-1 for GQLFTSLN [Panethymitaki 2006]
Localisation in Leishmania major: cytoplasm [Price 2003]; membrane [Price 2003]; cytosol [Sheng 2009]
Source tissue in Leishmania major: amastigote [Price 2003]; metacyclic form [Price 2003]; promastigote [Price 2003]
Subunits in Leishmania major: three-dimensional model formation using the cyrstal structure and homology modeling method, and energy minimization and molecular dynamics simulations [Sheng 2009]
pI in Leishmania major: 6.1 [Price 2003]
Crystal structure in Leishmania major: in complex with inhibitors N-[5-[(4R)-1-[(3R)-3-amino-4-(4-chlorophenyl)butanoyl]-4-(hydroxymethyl)pyrrolidin-3-yl]-2-chlorophenyl]-2-(4-fluorophenyl)acetamide and N-[2-chloro-5-[(3S,4R)-1-[4-(4-chlorophenyl)-3-hydroxybutanoyl]-4-(hydroxymethyl)pyrrolidin-3-yl]phenyl]-2-(4-fluorophenyl)acetamide. The para-fluorophenyl acetamide in ortho-position to the chlorine atom in compound N-[5-[(4R)-1-[(3R)-3-amino-4-(4-chlorophenyl)butanoyl]-4-(hydroxymethyl)pyrrolidin-3-yl]-2-chlorophenyl]-2-(4-fluorophenyl)acetamide significantly improves potency. This could potentially introduce hydrogen bonding between the acetamide carbonyl and Tyr345 and Asn376 and allow the compound to extend into a hydrophobic pocket [Hutton 2014]; comparative binding site analysis and molecular docking studies of Leishmania major and Candida albicans NMT and molecular docking studies with benzoheterocyclic analogues [Junqueira 2019]
Cloning in Leishmania major: expression in Escherichia coli [Price 2003]
Application in Leishmania major: drug development (the enzyme is a drug target) [Bowyer 2008]

Enzyme: EC 2.3.1.97: glycylpeptide N-tetradecanoyltransferase.
Protein in Plasmodium vivax: studied in [Goncalves 2012b]; A5K1A2 [Olaleye 2014, Goncalves 2017]
Names used in Plasmodium vivax: N-myristoyltransferase [Goncalves 2012b]; PVX_085815 [Olaleye 2014, Goncalves 2017]
Protein in Leishmania donovani: nmt (D0AB09) [Brannigan 2009, Bell 2012, Wright 2015, Hutton 2014, Rackham 2015, Olaleye 2014]; studied in [Singh 2016]
Names used in Leishmania donovani: myristoyl-CoA-protein N-myristoyltransferase [Brannigan 2009]; N-myristoyltransferase [Brannigan 2009, Bell 2012]; NMT [Brannigan 2009, Bell 2012]
Protein in Leishmania major: NMT (Q9GPZ4) [Price 2003, Panethymitaki 2006, Sheng 2009]; studied in [Bowyer 2008]; Q4Q5S8 [Hutton 2014, Junqueira 2019]
Names used in Leishmania major: myristoyl-CoA:protein N-myristoyltransferase [Price 2003, Panethymitaki 2006, Bowyer 2008, Sheng 2009]; NMT [Price 2003, Bowyer 2008, Sheng 2009, Junqueira 2019]; LmNMT [Panethymitaki 2006]; N-myristoyltransferase [Bowyer 2008, Sheng 2009]

References:
[Price 2003] Price, H.P.; Menon, M.R.; Panethymitaki, C.; Goulding, D.; McKean, P.G.; Smith, D.F. Myristoyl-CoA:protein N-myristoyltransferase, an essential enzyme and potential drug target in kinetoplastid parasites (2003), J. Biol. Chem., 278, 7206-7214.
[Panethymitaki 2006] Panethymitaki, C.; Bowyer, P.W.; Price, H.P.; Leatherbarrow, R.J.; Brown, K.A.; Smith, D.F. Characterization and selective inhibition of myristoyl-CoA:protein N-myristoyltransferase from Trypanosoma brucei and Leishmania major (2006), Biochem. J., 396, 277-285.
[Bowyer 2008] Bowyer, P.; Tate, E.; Leatherbarrow, R.; Holder, A.; Smith, D.; Brown, K. N-myristoyltransferase: A prospective drug target for protozoan parasites (2008), ChemMedChem, 3, 402-408.
[Sheng 2009] Sheng, C.; Ji, H.; Miao, Z.; Che, X.; Yao, J.; Wang, W.; Dong, G.; Guo, W.; Lue, J.; Zhang, W. Homology modeling and molecular dynamics simulation of N-myristoyltransferase from protozoan parasites: active site characterization and insights into rational inhibitor design (2009), J. Comput. Aided Mol. Des., 23, 375-389.
[Brannigan 2009] Brannigan, J.A.; Smith, B.A.; Yu, Z.; Brzozowski, A.M.; Hodgkinson, M.R.; Maroof, A.; Price, H.P.; Meier, F.; Leatherbarrow, R.J.; Tate, E.W.; Smith, D.F.; Wilkinson, A.J. N-Myristoyltransferase from Leishmania donovani: Structural and functional characterisation of a potential drug target for visceral leishmaniasis (2009), J. Mol. Biol., 396, 985-999.
[Goncalves 2012b] Goncalves, V.; Brannigan, J.A.; Whalley, D.; Ansell, K.H.; Saxty, B.; Holder, A.A.; Wilkinson, A.J.; Tate, E.W.; Leatherbarrow, R.J. Discovery of Plasmodium vivax N-myristoyltransferase inhibitors: screening, synthesis, and structural characterization of their binding mode (2012), J. Med. Chem., 55, 3578-3582.
[Bell 2012] Bell, A.S.; Mills, J.E.; Williams, G.P.; Brannigan, J.A.; Wilkinson, A.J.; Parkinson, T.; Leatherbarrow, R.J.; Tate, E.W.; Holder, A.A.; Smith, D.F. Selective inhibitors of protozoan protein N-myristoyltransferases as starting points for tropical disease medicinal chemistry programs (2012), PLoS Negl. Trop. Dis., 6, e1625.
[Wright 2015] Wright, M.H.; Paape, D.; Storck, E.M.; Serwa, R.A.; Smith, D.F.; Tate, E.W. Global analysis of protein N-myristoylation and exploration of N-myristoyltransferase as a drug target in the neglected human pathogen Leishmania donovani (2015), Chem. Biol., 22, 342-354.
[Hutton 2014] Hutton, J.A.; Goncalves, V.; Brannigan, J.A.; Paape, D.; Wright, M.H.; Waugh, T.M.; Roberts, S.M.; Bell, A.S.; Wilkinson, A.J.; Smith, D.F.; Leatherbarrow, R.J.; Tate, E.W. Structure-based design of potent and selective Leishmania N-myristoyltransferase inhibitors (2014), J. Med. Chem., 57, 8664-8670.
[Rackham 2015] Rackham, M.; Yu, Z.; Brannigan, J.; Heal, W.; Paape, D.; Barker, K.; Wilkinson, A.; Smith, D.; Leatherbarrow, R.; Tate, E. Discovery of high affinity inhibitors of Leishmania donovani N-myristoyltransferase (2015), MedChemComm, 6, 1761-1766.
[Olaleye 2014] Olaleye, T.O.; Brannigan, J.A.; Roberts, S.M.; Leatherbarrow, R.J.; Wilkinson, A.J.; Tate, E.W. Peptidomimetic inhibitors of N-myristoyltransferase from human malaria and leishmaniasis parasites (2014), Org. Biomol. Chem., 12, 8132-8137.
[Junqueira 2019] Junqueira, L.; Da Costa, M.; Rando, D. N-myristoyltransferases as antileishmanial targets A piggyback approach with benzoheterocyclic analogues (2019), Braz. J. Pharm. Sci., 55, e18087 .
[Goncalves 2017] Goncalves, V.; Brannigan, J.; Laporte, A.; Bell, A.; Roberts, S.; Wilkinson, A.; Leatherbarrow, R.; Tate, E. Structure-guided optimization of quinoline inhibitors of Plasmodium N-myristoyltransferase (2017), MedChemComm, 8, 191-197 .
[Singh 2016] Singh, N.; Shah, P.; Dwivedi, H.; Mishra, S.; Tripathi, R.; Sahasrabuddhe, A.A.; Siddiqi, M.I. Integrated machine learning, molecular docking and 3D-QSAR based approach for identification of potential inhibitors of trypanosomal N-myristoyltransferase (2016), Mol. Biosyst., 12, 3711-3723 .